Caption: Kinetic model for the modulation of ATX activity by LPA shown as a cartoon representing the two ATX kinetic cycles (I–III and IV–VI). Starting from lipid-free ATX (I), LPC binding results in a transient complex (II) that undergoes slow hydrolysis (defined by kcat slow); this corresponds to the initial slow phase of in vitro catalysis. Upon catalysis, LPC is converted to choline and LPA, which can remain bound to the orthosteric site (III) or dissociate from ATX, as defined by KD-LPAo. This cycle represents the known catalytic pathway for LPC hydrolysis. LPA binding in the tunnel, however, can occur in lipid-free (I), LPC-bound ATX (II) or LPAo-bound ATX (III) to yield the respective LPA-carrying species (IV, V, and VI). This binding is defined by KD-LPAa, the dissociation constant for LPA in the allosteric site, which occurs independently of the presence of LPC in the orthosteric site. LPC in the presence of LPA bound in the tunnel (V) undergoes faster hydrolysis, defined by kcat fast, and yields ATX with two bound LPA molecules (VI); this is the steady-state rate observed in ATX catalysis. Last, ATX bound to one LPA molecule in each site (VI) can lose either tunnel-bound LPA as defined by KD-LPAa, leading to ATX with LPA only bound to the orthosteric site (III), or it can lose the LPA bound in the orthosteric site as defined by KD-LPAo, leading to ATX with LPA only bound to the allosteric site (IV). The final script used to define the model can be found in Fig. S4 and Scheme S1, and the energy profiles for both catalytic pathways are shown in Fig. S7.
Paper: Lysophosphatidic acid produced by autotaxin acts as an allosteric modulator of its catalytic efficiency. Fernando Salgado-Polo, et al. J Biol Chem. 2018 Sep 14;293(37):14312-14327. PMC6139564, F8
Pathway figure: Kinetic model for the modulation of ATX activity by LPA shown as a cartoon representing the two ATX kinetic cycles (I–III and IV–VI)
